SynGO synapse annotation of Eif5a
Organism: Mus musculus
Type: Gene Ontology causal activity model
Rationale: The protein co-purifies with post-synaptic densities in a purification scheme starting from juvenile mouse hippocampus, and is identified by mass spectrometry. - The protein is listed in Sup.Table S12 tab "other fractions". 19/09/2018 Pim - Protein mentioned on row 3008 of Suppl.Table.12. Experimental description: "juvenile mouse hippocampus"
Gene products: Eif5a

Annotated activities:
1. activity of Eif5a [PMID 25211037]
   occurs in: synapse (part of hippocampal formation) [PMID 25211037]